Pathway: riboflavin biosynthesis
Organism: Prochlorococcus marinus (strain MIT 9303)

Class: Cofactor biosynthesis

Sub-pathway: riboflavin from 2-hydroxy-3-oxobutyl phosphate and 5-amino-6-(D-ribitylamino)uracil
Step 1 of 2: 6,7-dimethyl-8-ribityllumazine synthase, gene ribH (P9303_00901), UniProt A2C5T7, EC 2.5.1.78
  (2S)-2-hydroxy-3-oxobutyl phosphate + 5-amino-6-(D-ribitylamino)uracil = 6,7-dimethyl-8-(1-D-ribityl)lumazine + phosphate + 2 H2O + H(+) [RHEA:26152]
  Function: Catalyzes the formation of 6,7-dimethyl-8-ribityllumazine by condensation of 5-amino-6-(D-ribitylamino)uracil with 3,4-dihydroxy-2-butanone 4-phosphate. This is the penultimate step in the biosynthesis of riboflavin.
  Evidence for the pathway: by sequence model
